# Scarb1
Organism: Mus musculus
Protein name: Scavenger receptor class B member 1

Ligands in cell-cell communication lists:
Apoe (Apolipoprotein E): listed by Baccin 2020, Cain 2020, CellTalkDB, ConnectomeDB2025, LIANA mouse consensus, NicheNet v1, OmniPath ligrecextra, Skelly 2018; inferred from the human pair; predicted; secreted ligand; curators' verdict: correct; PMID 30419936, 12138091
Ptdss1 (Phosphatidylserine synthase 1): listed by Baccin 2020, Cain 2020, LIANA mouse consensus, NicheNet v1, OmniPath ligrecextra, Skelly 2018; stimulation; membrane ligand; curators' verdict: irrelevant; PMID 8999945, 12016218
Saa1 (Serum amyloid A-1 protein): listed by Cain 2020, ConnectomeDB2025, LIANA mouse consensus, NicheNet v1, OmniPath ligrecextra; inferred from the human pair; predicted; stimulation; PMID 15561721, 15576377
Apob (Apolipoprotein B-100): listed by CellTalkDB, ConnectomeDB2025, NicheNet v1; inferred from the human pair; predicted; PMID 21157967, 23812625
Thbs1 (Thrombospondin-1): listed by Cain 2020, LIANA mouse consensus, Skelly 2018
Apoa1 (Apolipoprotein A-I): listed by ConnectomeDB2025, NicheNet v1; inferred from the human pair; predicted; PMID 38479648
Saa2 (Serum amyloid A-2 protein): listed by LIANA mouse consensus, OmniPath ligrecextra; stimulation; PMID 15576377, 15561721
Cholesterol: listed by MEBOCOST; metabolite receptor; PMID 17379624, 24253048, 29772548, 29285103, 24928939, 23510561, 20926582, 32591337, 24334872, 29516118, 18542840, 26754576, 25245032, 18276752, 25504870, 20064494, 29092018, 31753053, 31017097
Col1a1 (Collagen alpha-1(I) chain): listed by Cain 2020
Col1a2 (Collagen alpha-2(I) chain): listed by Cain 2020
H2-Ea-ps: listed by NicheNet v1; predicted
Lipc (Hepatic triacylglycerol lipase): listed by CellTalkDB; PMID 10393214, 9831632
Q80YQ1: listed by OmniPath ligrecextra; PMID 32196115
Saa3 (Serum amyloid A-3 protein): listed by OmniPath ligrecextra; stimulation; PMID 15576377, 15561721
alpha-Tocopherol: listed by MEBOCOST; metabolite receptor